MNXR122962: 2,4,6-trinitrotoluene 2-nitroreductase

Reaction: 2,4,6-trinitrotoluene (MNXM1094296) + a reduced two electron carrier (MNXM36) = Acceptor (MNXM8975) + 2-methyl-1,5-dinitro-3-nitrosobenzene (MNXM9869) + H2O (WATER)
Not balanced or not checked.
EC numbers: 1.7.99

The same reaction in each source database:
- MetaCyc RXN-9741 (2,4,6-trinitrotoluene 2-nitroreductase): 2,4,6-trinitrotoluene + a reduced two electron carrier => 2-methyl-1,5-dinitro-3-nitrosobenzene + H2O + an oxidized electron carrier
- ModelSEED rxn47119 (2,4,6-trinitrotoluene 2-nitroreductase): Trinitrotoluene + Donor-H2 = H2O + Acceptor + 2-NO-4,6-dinitrotoluene
